CDP-diacylglycerol degradation in Salmonella typhimurium (strain LT2 / SGSC1412 / ATCC 700720)

Class: Phospholipid metabolism

Sub-pathway: phosphatidate from CDP-diacylglycerol
Step 1 of 1: CDP-diacylglycerol pyrophosphatase, gene cdh (STM4064), UniProt P26219, EC 3.6.1.26
  a CDP-1,2-diacyl-sn-glycerol + H2O = a 1,2-diacyl-sn-glycero-3-phosphate + CMP + 2 H(+) [RHEA:15221]
  Location: Cell inner membrane; Single-pass membrane protein
